Regulon: arcR regulon
Species: Staphylococcus aureus subsp. aureus USA300_TCH1516
Database: Abasy Atlas
Regulator gene: USA300HOU_2631

Targets (16):
- arcR (USA300HOU_2631), transcriptional regulator
- USA300HOU_1493, sensor histidine kinase SrrB
- Sauraur_010100006836, L-lactate dehydrogenase
- ldh1 (USA300HOU_0251), L-lactate dehydrogenase
- Sauraur_010100014725, arginine/ornithine antiporter
- Sauraur_010100014735, transcriptional regulator
- Sauraur_010100000654, response regulator protein
- Sauraur_010100014730, carbamate kinase
- USA300HOU_1494, response regulator SrrA
- USA300HOU_2634, ornithine carbamoyltransferase
- USA300HOU_2635, arginine deiminase
- USA300HOU_2013, leukocidin subunit
- USA300HOU_0610, alcohol dehydrogenase
- Sauraur_010100000649, staphylococcal respiratory response protein, SrrB
- USA300HOU_2632, carbamate kinase
- USA300HOU_2633, APC family amino acid-polyamine-organocation transporter
